Increase, Steatohepatitis leads to Increase, Transforming growth factor-beta signaling
Key event relationship 3727, AOP-Wiki
Upstream event: Increase, Steatohepatitis
Downstream event: Increase, Transforming growth factor-beta signaling

Part of:
- Increased 11β-Hydroxysteroid dehydrogenase type 1 activity leading to MASLD progression via insulin resistance-associated mitochondrial dysfunction (AOP 624)
- Increased 11β-Hydroxysteroid dehydrogenase type 1 activity leading to MASLD progression via insulin resistance-associated oxidative stress (AOP 625)
- Increased 11β-Hydroxysteroid dehydrogenase type 1 activity leading to MASLD progression via insulin resistance-associated endoplasmic reticulum stress (AOP 626)
- Increased 11β-Hydroxysteroid dehydrogenase type 1 activity leading to MASLD progression via lipogenesis-associated mitochondrial dysfunction (AOP 627)
- Increased 11β-Hydroxysteroid dehydrogenase type 1 activity leading to MASLD progression via lipogenesis-associated oxidative stress (AOP 628)
- Increased 11β-Hydroxysteroid dehydrogenase type 1 activity leading to MASLD progression via lipogenesis-associated endoplasmic reticulum stress (AOP 629)